# Thiamphenicol
KEGG compound C12853

[Properties]
  Formula: C12H15Cl2NO5S
  Exact mass: 355.0048
  Mol weight: 356.22

[Comment]
  Same as: D01407

[Cross-references]
  CAS: 15318-45-3
  PubChem: 583242
  ChEBI: 32215
  PDB-CCD: TH8[PDBj]
  J-GLOBAL: J9.286J
